Oxidative phosphorylation in Tetrahymena pyriformis

Class: Energy metabolism

Member: Cytochrome c oxidase subunit 1, gene COI, UniProt P11947, EC 7.1.1.9
  4 Fe(II)-[cytochrome c] + O2 + 8 H(+)(in) => 4 Fe(III)-[cytochrome c] + 2 H2O + 4 H(+)(out) [RHEA:11436]
  Cofactors: heme, Cu cation
  Location: Mitochondrion inner membrane; Multi-pass membrane protein
  Evidence for the pathway: by similarity
